Msh2: innate immunity interactions
Curated in InnateDB. Organism: Mus musculus.

- Eed interacts with Msh2 (physical association). coimmunoprecipitation, stem cell, embryo, PMID 24457600; affinity chromatography technology, PMID 24457600